Pathway figure: BDNF signaling through TrkB receptors
Paper: Brain-Derived Neurotrophic Factor and Neuropsychiatric Disorders. Anita E. Autry, et al. Pharmacol Rev. 2012 Apr;64(2):238-258. PMC3310485, F1

Caption: Overview of BDNF signaling through TrkB receptors. Upon binding to BDNF, the receptor tyrosine kinase TrkB becomes phosphorylated. Phosphorylation at various sites leads to activation of downstream pathways. The PI3K pathway activates protein kinase B (AKT), leading to cell survival. The MAPK/ERK pathway leads to cell growth and differentiation. The PLCγ pathway activates inositol trisphosphate (IP3) receptor to release intracellular calcium stores leading to enhanced calmodulin kinase (CamK) activity, leading to synaptic plasticity. All three pathways converge on transcription factor CREB, which can up-regulate gene expression. DAG, diacylglycerol.
